Regulon: CGSSp9BS68_10680 regulon
Species: Streptococcus pneumoniae SP9-BS68
Database: Abasy Atlas

Targets (5):
- CGSSp9BS68_09901, chaperonin GroEL
- CGSSp9BS68_08312, ATP-dependent Clp protease, proteolytic subunit ClpP
- CGSSp9BS68_08712, ATP-dependent Clp protease ATP-binding subunit ClpE
- CGSSp9BS68_11982, competence-stimulating peptide type 1
- CGSSp9BS68_11992, response regulator
